LAMC1 (Homo sapiens): relations recorded in PhosphoSitePlus

LAMC1 has its phosphorylation controlled by CHEK1 [PMID 21851590].